Pathway: 7,8-dihydroneopterin triphosphate biosynthesis
Organism: Acinetobacter baylyi (strain ATCC 33305 / BD413 / ADP1)

Class: Cofactor biosynthesis

Sub-pathway: 7,8-dihydroneopterin triphosphate from GTP
Step 1 of 1: GTP cyclohydrolase FolE2, gene folE2 (ACIAD1740), UniProt Q6FBI2, EC 3.5.4.16
  GTP + H2O = 7,8-dihydroneopterin 3'-triphosphate + formate + H(+) [RHEA:17473]
  Evidence for the pathway: by sequence model
